# WRD-protein phosphatase 2A complex
Organism: Drosophila melanogaster
Complex Portal accession: CPX-2301

Serine/threonine phosphatase complex required for oocyte spindle assembly, maintenance of sister chromatid cohesion, establishment of end-on microtubule attachments, and metaphase arrest in oocytes.

Gene Ontology: protein serine/threonine phosphatase activity (GO:0004722); maintenance of sister chromatid cohesion (GO:0034086); meiotic spindle assembly (GO:0090306); protein phosphatase type 2A complex (GO:0000159)

Components:
1. mts (Serine/threonine-protein phosphatase PP2A, UniProt P23696)
2. Pp2A-29B (Serine/threonine-protein phosphatase PP2A 65 kDa regulatory subunit, UniProt P36179)
3. wrd (UniProt Q9VEC6)

EC: 3.1.3.16
Rhea reactions: RHEA:20629, RHEA:47004
Evidence: biological system reconstruction evidence based on inference from background scientific knowledge used in manual assertion (ECO:0005547)
References: PMID 34297127